Chkb (MGI:MGI:1328313)
GO-CAM causal activity model. Organism: Mus musculus.

Annotated activities:
- Chkb has choline kinase activity [mutant phenotype: PMID 16371353]
- Chkb acts causally upstream of or within phosphatidylcholine biosynthetic process [mutant phenotype: PMID 16371353]
- Chkb acts causally upstream of or within muscle organ development [mutant phenotype: PMID 16371353]